MNXR117303: 3,5-diiodothyronine 5-deiodinase

Reaction: iodide + 3-iodo-L-thyronine + Acceptor = a reduced two electron carrier + 3,5-diiodo-L-thyronine
Not balanced or not checked.
Compounds:
- iodide (MNXM1371248; chebi:16382), I, charge -1, SMILES [I-]
- 3-iodo-L-thyronine (MNXM6832; chebi:232627), C15H14INO4, charge 0, SMILES [NH3+][C@@H](CC1=CC=C(OC2=CC=C(O)C=C2)C(I)=C1)C(=O)[O-]
- Acceptor (MNXM8975; keggC:C00028)
- a reduced two electron carrier (MNXM36; metacycM:Donor-H2), H4*, charge 0, SMILES [H][*]([H])([H])[H]
- 3,5-diiodo-L-thyronine (MNXM740423; chebi:232626), C15H13I2NO4, charge 0, SMILES [NH3+][C@@H](CC1=CC(I)=C(OC2=CC=C(O)C=C2)C(I)=C1)C(=O)[O-]
EC numbers: 1.21.99.3 (thyroxine 5-deiodinase); 1.97.1.11 (Transferred entry: 1.21.99.3)

The same reaction in each source database:
- MetaCyc RXN-12035 (3,5-diiodothyronine 5-deiodinase): 3,5-diiodothyronine + a reduced two electron carrier => 3-monoiodothyronine + an oxidized electron carrier + iodide + H+
- ModelSEED rxn22332 (3,5-diiodothyronine 5-deiodinase; RXN-12035.c): 3,5-diiodo-L-thyronine + Donor-H2 = H+ + I- + Acceptor + 3-monoiodo-L-thyronine
- ModelSEED rxn22333 (3,5-diiodothyronine 5-deiodinase; RXN-12035.e): 3,5-diiodo-L-thyronine + Donor-H2 = H+ + I- + Acceptor + 3-monoiodo-L-thyronine
